Toluene degradation in Pseudomonas putida (Arthrobacter siderocapsulatus)

Class: Xenobiotic degradation

Member: Benzene 1,2-dioxygenase subunit alpha, gene bnzA, UniProt P0C618, EC 1.14.12.3, 1.14.12.11
  benzene + NADH + O2 + H(+) = cis-1,2-dihydrobenzene-1,2-diol + NAD(+) [RHEA:13813]
  toluene + NADH + O2 + H(+) = (1S,2R)-3-methylcyclohexa-3,5-diene-1,2-diol + NAD(+) [RHEA:16737]
  Cofactors: [2Fe-2S] cluster, Fe cation
Member: Benzene 1,2-dioxygenase subunit beta, gene bnzB, UniProt P0C619, EC 1.14.12.3, 1.14.12.11
  benzene + NADH + O2 + H(+) = cis-1,2-dihydrobenzene-1,2-diol + NAD(+) [RHEA:13813]
  toluene + NADH + O2 + H(+) = (1S,2R)-3-methylcyclohexa-3,5-diene-1,2-diol + NAD(+) [RHEA:16737]
  Cofactors: [2Fe-2S] cluster, Fe cation
Member: Toluene 1,2-dioxygenase system ferredoxin--NAD(+) reductase component, gene todA, UniProt P0C621, EC 1.18.1.3
  2 reduced [2Fe-2S]-[ferredoxin] + NAD(+) + H(+) = 2 oxidized [2Fe-2S]-[ferredoxin] + NADH [RHEA:16521]
  Cofactors: FAD
Member: Toluene 1,2-dioxygenase system ferredoxin subunit, gene todB, UniProt P0C620
  Function: This protein seems to be a 2Fe-2S ferredoxin.
Member: Metapyrocatechase, gene xylE, UniProt P06622, EC 1.13.11.2
  catechol + O2 = (2Z,4E)-2-hydroxy-6-oxohexa-2,4-dienoate + H(+) [RHEA:17337]
  Cofactors: Fe(2+)
Member: Metapyrocatechase, gene xylE, UniProt Q04285, EC 1.13.11.2
  catechol + O2 = (2Z,4E)-2-hydroxy-6-oxohexa-2,4-dienoate + H(+) [RHEA:17337]
  Cofactors: Fe(2+)
Member: 2-hydroxymuconate tautomerase, gene xylH, UniProt Q01468, EC 5.3.2.6
  (2Z,4E)-2-hydroxyhexa-2,4-dienedioate = (3E)-2-oxohex-3-enedioate [RHEA:33431] PMID:1339435
Member: 2-hydroxymuconate tautomerase, gene xylH, UniProt Q8RQD2, EC 5.3.2.6
  (2Z,4E)-2-hydroxyhexa-2,4-dienedioate = (3E)-2-oxohex-3-enedioate [RHEA:33431]
  Function: Catalyzes the ketonization of 2-hydroxymuconate stereoselectively to yield 2-oxo-3-hexenedioate.
Member: 4-hydroxy-2-oxovalerate aldolase, gene xylK, UniProt P51019, EC 4.1.3.39
  (S)-4-hydroxy-2-oxopentanoate = acetaldehyde + pyruvate [RHEA:22624]
Member: Toluate 1,2-dioxygenase subunit alpha, gene xylX, UniProt P23099, EC 1.14.12.-
  Cofactors: [2Fe-2S] cluster, Fe cation
Member: Toluate 1,2-dioxygenase subunit beta, gene xylY, UniProt P23100, EC 1.14.12.-
